TNFRSF10A: pathway-derived functional interactions
Reactome functional interaction network. Organism: Homo sapiens.

TNFRSF10A acts on [activation, same complex, shared input] CASP10.
TNFRSF10A acts on [activation] BIRC2, BIRC3, CASP3, CHUK, IKBKB, IKBKG, MAP3K1, OGT, RIPK3, STUB1.
TNFRSF10A acts on and is acted on by [activation, catalysis, same complex, same reaction, shared input] CASP8.
TNFRSF10A acts on and is inhibited (-) by [activation, inhibition, same complex, same reaction, shared input] CFLAR.
TNFRSF10A acts on and is inhibited (-) by [activation, inhibition] MAPK1, MAPK3.
TNFRSF10A is acted on by [catalysis, expression control] TP53.
TNFRSF10A is acted on by [catalysis] TP63, TP73.
TNFRSF10A is acted on by [expression control] JUN, RELA.
TNFRSF10A is functionally linked, without direction, to [same complex, same reaction, shared input] FADD, RIPK1, TNFSF10, TRADD, TRAF2.
TNFRSF10A is functionally linked, without direction, to [same complex, shared input] DAP3, TNFRSF10D.
TNFRSF10A is functionally linked, without direction, to [same reaction] FAS, FASLG, TNFRSF10B.